MNXR198381: lipid II isoglutaminyl synthase (glutamine-hydrolyzing)

Reaction: Undecaprenyl-diphospho-N-acetylmuramoyl-(N-acetylglucosamine)-L-alanyl-D-isoglutaminyl-L-lysyl-D-alanyl-D-alanine + 3 H(+) + phosphate = beta-D-GlcNAc-(1->4)-Mur2Ac(oyl-L-Ala-gamma-D-O-P-Glu-L-Lys-D-Ala-D-Ala)-diphospho-ditrans,octacis-undecaprenol + NH4(+)
Mass and charge balanced.
Compounds:
- Undecaprenyl-diphospho-N-acetylmuramoyl-(N-acetylglucosamine)-L-alanyl-D-isoglutaminyl-L-lysyl-D-alanyl-D-alanine (MNXM1371525; keggC:C05894), C94H157N9O25P2, charge 0, SMILES CC(=O)N[C@H]1[C@H](O[C@H]2[C@H](O[C@H](C)C(=O)N[C@@H](C)C(=O)N[C@H](CCC(=O)N[C@@H](CCCCN)C(=O)N[C@H](C)C(=O)N[C@H](C)C(=O)O)C(N)=O)[C@@H](NC(C)=O)[C@@H](OP(=O)(O)OP(=O)(O)OC/C=C(/C)CC/C=C(/C)CC/C=C(/C)CC/C=C(/C)CC/C=C(/C)CC/C=C(/C)CC/C=C(/C)CC/C=C(/C)CC/C=C(\C)CC/C=C(\C)CCC=C(C)C)O[C@@H]2CO)O[C@H](CO)[C@@H](O)[C@@H]1O
- H(+) (MNXM1; mnx:PROTON), H, charge 1, SMILES [H+]
- phosphate (MNXM9; chebi:43474), HO4P, charge -2, SMILES [H]OP(=O)([O-])[O-]
- beta-D-GlcNAc-(1->4)-Mur2Ac(oyl-L-Ala-gamma-D-O-P-Glu-L-Lys-D-Ala-D-Ala)-diphospho-ditrans,octacis-undecaprenol (MNXM1372184; keggC:C22083), C94H157N8O29P3, charge 0, SMILES CC(=O)N[C@H]1[C@H](O[C@H]2[C@H](O[C@H](C)C(=O)N[C@@H](C)C(=O)N[C@H](CCC(=O)N[C@@H](CCCCN)C(=O)N[C@H](C)C(=O)N[C@H](C)C(=O)O)C(=O)OP(=O)(O)O)[C@@H](NC(C)=O)[C@@H](OP(=O)(O)OP(=O)(O)OC/C=C(/C)CC/C=C(/C)CC/C=C(/C)CC/C=C(/C)CC/C=C(/C)CC/C=C(/C)CC/C=C(/C)CC/C=C(/C)CC/C=C(\C)CC/C=C(\C)CCC=C(C)C)O[C@@H]2CO)O[C@H](CO)[C@@H](O)[C@@H]1O
- NH4(+) (MNXM729302; chebi:28938), H4N, charge 1, SMILES [H][N+]([H])([H])[H]
EC numbers: 6.3.5.13 (lipid II isoglutaminyl synthase (glutamine-hydrolyzing))

The same reaction in each source database:
- KEGG R12331: beta-D-GlcNAc-(1->4)-Mur2Ac(oyl-L-Ala-gamma-D-O-P-Glu-L-Lys-D-Ala-D-Ala)-diphospho-ditrans,octacis-undecaprenol + Ammonia <=> Undecaprenyl-diphospho-N-acetylmuramoyl-(N-acetylglucosamine)-L-alanyl-D-isoglutaminyl-L-lysyl-D-alanyl-D-alanine + Orthophosphate
